# flavonoid 3'-monooxygenase
KEGG ortholog K05280
Symbol: CYP75B1
EC: 1.14.14.82

## Reactions catalysed
* Naringenin + [Reduced NADPH---hemoprotein reductase] + Oxygen <=> Eriodictyol + [Oxidized NADPH---hemoprotein reductase] + H2O (R02442)
* Dihydrokaempferol + [Reduced NADPH---hemoprotein reductase] + Oxygen <=> Taxifolin + [Oxidized NADPH---hemoprotein reductase] + H2O (R03124)
* Apigenin + [Reduced NADPH---hemoprotein reductase] + Oxygen <=> Luteolin + [Oxidized NADPH---hemoprotein reductase] + H2O (R06537)
* Kaempferol + [Reduced NADPH---hemoprotein reductase] + Oxygen <=> Quercetin + [Oxidized NADPH---hemoprotein reductase] + H2O (R06538)
* Liquiritigenin + [Reduced NADPH---hemoprotein reductase] + Oxygen <=> Butin + [Oxidized NADPH---hemoprotein reductase] + H2O (R08002)
* Garbanzol + [Reduced NADPH---hemoprotein reductase] + Oxygen <=> Fustin + [Oxidized NADPH---hemoprotein reductase] + H2O (R08032)

## Pathways
* Flavonoid biosynthesis (map00941)
* Flavone and flavonol biosynthesis (map00944)
* Metabolic pathways (map01100)
* Biosynthesis of secondary metabolites (map01110)

## Functional classification
* KEGG Orthology (KO) > Brite Hierarchies > Protein families: metabolism > Cytochrome P450
* Enzymes > 1. Oxidoreductases > 1.14  Acting on paired donors, with incorporation or reduction of molecular oxygen > 1.14.14  With reduced flavin or flavoprotein as one donor, and incorporation of one atom of oxygen into the other donor > 1.14.14.82  flavonoid 3'-monooxygenase
* Cytochrome P450 > Cytochrome P450, plant type > CYP75 family

## Genes in model organisms
* Arabidopsis thaliana (thale cress): TT7
* Oryza sativa japonica (Japanese rice): 4348299, 4348304

## Cross-references
* GO: 0016711

## References
* Schoenbohm C et al. Identification of the Arabidopsis thaliana flavonoid 3'-hydroxylase gene and functional expression of the encoded P450 enzyme. Biol Chem 381:749-53 (2000) doi:10.1515/BC.2000.095
